Gnat2, Gnat1, Opn4, Cnga3 mouse PMID:21124780
Organism: Mus musculus
Type: Gene Ontology causal activity model
Gene products: Cnga3, Gnat1, Gnat2, Opn4

Activities:
1. activity of Gnat2 [PMID 21124780]
   is causally upstream of or within response to light stimulus [PMID 21124780]
2. activity of Gnat1 [PMID 21124780]
   is causally upstream of or within retina development in camera-type eye [PMID 21124780]
3. activity of Cnga3 [PMID 21124780]
   is causally upstream of or within retina development in camera-type eye [PMID 21124780]
4. activity of Opn4 [PMID 21124780]
   is causally upstream of or within retina development in camera-type eye [PMID 21124780]
5. activity of Gnat1 [PMID 21124780]
   is causally upstream of or within response to light stimulus [PMID 21124780]
Other statements:
- Cnga3
- Gnat1
- Opn4
- molecular_function
- retina development in camera-type eye